Ligand: PDE4 inhibitor 16
Type: synthetic organic

Targets:
- phosphodiesterase 10A [PDE10A] (inhibitor, inhibition; pIC50 6.0; human; PMID 31099559)
- phosphodiesterase 4D [PDE4D] (inhibitor, inhibition; pIC50 6.6; human; PMID 31099559)
- phosphodiesterase 6C [PDE6C] (inhibitor, inhibition; pIC50 5.5; human; PMID 31099559)